IL25 (interleukin 25)
Signalling relations curated in SPIKE. Organism: Homo sapiens.

Interacts with: TRAF6 (IP) [PMID 17353931]; EIF6 (IP) [PMID 17353931]; BAG6 (Y2H) [PMID 16169070]; UBQLN4 (Y2H) [PMID 16713569]